Relations of Homo sapiens VGLL4 in Comparative Toxicogenomics Database, through Pathway Commons
Pathway Commons computed the links between genes from records about chemicals. Many just mean that two genes share a chemical or a treatment in the cited papers.

VGLL4 has its expression controlled by INS [PMID 28628672].
VGLL4 is affected by 2-methylcholine [PMID 21179406]; 3-isobutyl-1-methyl-7H-xanthine [PMID 28628672]; 4,4'-sulfonyldiphenol [PMID 28628672]; Aflatoxin B2 alpha [PMID 30157460]; Arsenic [PMID 25304211]; Arsenic Trioxide [PMID 20458559]; FR900359 [PMID 37730182]; N(alpha)-methyl-L-tryptophan [PMID 31054353]; Vitamin E [PMID 19244175]; aflatoxin B1 [PMID 27153756, 30157460]; antimycin A [PMID 33512557]; aristolochic acid A [PMID 33212167]; benzo[a]pyrene [PMID 20064835, 27901495, 30157460]; benzo[e]pyrene [PMID 30157460]; bisphenol A [PMID 31601247]; cadmium atom [PMID 35301059]; caffeine [PMID 35688186]; calcitriol [PMID 16002434]; cobalt dichloride [PMID 19376846]; coumarin [PMID 35688186]; coumestrol [PMID 19167446]; cyclosporin A [PMID 20106945, 25562108]; cytarabine [PMID 21198554]; dexamethasone [PMID 28628672]; doxorubicin [PMID 29803840].
VGLL4 is affected by ethanol [PMID 29432896]; fenpyroximate [PMID 33512557]; fulvestrant [PMID 31601247]; indometacin [PMID 28628672]; ketoconazole [PMID 36621641]; menadione [PMID 20044591]; methapyrilene [PMID 30157460]; methyl methanesulfonate [PMID 23649840]; paracetamol [PMID 29067470]; sunitinib [PMID 31533062]; tebufenpyrad [PMID 33512557]; tert-butyl hydroperoxide [PMID 15336504]; tunicamycin [PMID 29453283]; valproic acid [PMID 25979313].